Ligand: FGF6
Organism: Homo sapiens
Protein name: Fibroblast growth factor 6

Receptors in cell-cell communication lists:
- FGFR1 (Fibroblast growth factor receptor 1): listed by Baccin 2019 (via LIANA), CellCall (via LIANA), CellChatDB (via LIANA), CellChatDB v2, CellPhoneDB (via LIANA), CellPhoneDB v5, CellTalkDB, Cellinker (via LIANA), ConnectomeDB2025, EMBRACE (via LIANA), ICELLNET v2, LIANA consensus, LRdb, NicheNet v1, NicheNet v2, OmniPath ligrecextra, Pavlicev 2017, Ramilowski 2015, connectomeDB2020, iTALK; FGF signalling; secreted signaling; Signaling by Fibroblast growth factor; ligand-receptor; Growth factor: FGF family; secreted ligand; literature supported; growth factor; PMID 4393358, 27458533, 25772309, 16597617, 8663044
- FGFR2 (Fibroblast growth factor receptor 2): listed by Baccin 2019 (via LIANA), CellCall (via LIANA), CellChatDB (via LIANA), CellChatDB v2, CellTalkDB, Cellinker (via LIANA), ConnectomeDB2025, EMBRACE (via LIANA), ICELLNET v2, LIANA consensus, LRdb, NicheNet v1, NicheNet v2, OmniPath ligrecextra, Pavlicev 2017, Qiao 2014, Ramilowski 2015, connectomeDB2020, iTALK; FGF signalling; secreted signaling; Growth factor: FGF family; secreted ligand; literature supported; stimulation; growth factor; PMID 4393358, 25772309, 16597617, 8663044, 23331499
- FGFR4 (Fibroblast growth factor receptor 4): listed by Baccin 2019 (via LIANA), CellCall (via LIANA), CellChatDB (via LIANA), CellChatDB v2, CellTalkDB, Cellinker (via LIANA), ConnectomeDB2025, EMBRACE (via LIANA), ICELLNET v2, LIANA consensus, LRdb, NicheNet v1, NicheNet v2, OmniPath ligrecextra, Pavlicev 2017, Qiao 2014, Ramilowski 2015, connectomeDB2020, iTALK; FGF signalling; secreted signaling; Growth factor: FGF family; secreted ligand; literature supported; stimulation; growth factor; PMID 4393358, 25772309, 16597617, 1385111, 8663044
- FGFR3 (Fibroblast growth factor receptor 3): listed by Baccin 2019 (via LIANA), CellCall (via LIANA), CellChatDB (via LIANA), CellChatDB v2, CellTalkDB, Cellinker (via LIANA), ConnectomeDB2025, EMBRACE (via LIANA), ICELLNET v2, LIANA consensus, LRdb, NicheNet v1, NicheNet v2, OmniPath ligrecextra, Ramilowski 2015, connectomeDB2020, iTALK; FGF signalling; secreted signaling; Growth factor: FGF family; secreted ligand; literature supported; predicted; growth factor; PMID 4393358, 25772309, 16597617, 8663044
- SDC4 (Syndecan-4): listed by CellTalkDB, EMBRACE (via LIANA), LIANA consensus, LRdb, NicheNet v2, OmniPath ligrecextra, Ramilowski 2015, iTALK; putative; growth factor; PMID 32196115
- PIK3CB (Phosphatidylinositol 4,5-bisphosphate 3-kinase catalytic subunit beta isoform): listed by NicheNet v1; predicted